Candidate Homo sapiens genes, from OCR of the figure and alias matching: TLR4, NDUFA13, PART1, HMGB1, TLR2, S100A10, EGFR

Caption: The interplay between EVs and the TLR4 signaling pathway in the context of HCC. EGFR, epidermal growth factor receptor; ER, endoplasmic reticulum; ERK, extracellular signal-regulated kinase; HCC, hepatocellular carcinoma; HMBGB1, high mobility group box 1; MAPK, mitogen-activated protein kinase; TLR, Toll-like receptor.
Paper: Interplay of Extracellular Vesicles and TLR4 Signaling in Hepatocellular Carcinoma Pathophysiology and Therapeutics. Stavros P. Papadakos, et al. Pharmaceutics. 2023 Oct;15(10). PMC10610499, F5
Pathway figure: Interplay between EVs and the TLR4 signaling pathway in the context of HCC
